Relations of Homo sapiens WNT4 in Comparative Toxicogenomics Database, through Pathway Commons
Gene-to-gene relations here were derived automatically, often by joining two papers through a shared chemical. They need not mean that one gene acts on the other.

WNT4 has its expression controlled by NOG [PMID 27188386]; NR3C1 [PMID 23275455]; TGFB1 [PMID 30165855].
WNT4 is affected by (+)-catechin [PMID 24763279]; 17beta-estradiol [PMID 23275455, 30165855, 31646340, 32145629]; 8-Br-cAMP [PMID 22079614, 23275455]; Arsenic [PMID 32525701]; BKM120 [PMID 36139627]; Licochalcone B [PMID 33647349]; N-Nitrosopyrrolidine [PMID 32234424]; O-methyleugenol [PMID 32234424]; S-(1,2-dichlorovinyl)-L-cysteine [PMID 35811015]; acrylamide [PMID 32763439]; afimoxifene [PMID 16849584]; aflatoxin B1 [PMID 22100608, 23630614, 25378103]; aristolochic acid A [PMID 33212167]; arsenite(3-) [PMID 31646340]; belinostat [PMID 23671600, 26272509, 27188386]; benzo[a]pyrene [PMID 27901495, 32234424]; beryllium sulfate [PMID 16314022]; cadmium atom [PMID 31646340]; cadmium sulfate [PMID 18654764]; cisplatin [PMID 23956100, 27392435]; cobalt dichloride [PMID 18654764]; copper(II) sulfate [PMID 19549813]; dorsomorphin [PMID 27188386]; doxorubicin [PMID 23956100]; entinostat [PMID 26272509, 27188386].
WNT4 is affected by formaldehyde [PMID 27664576]; fulvestrant [PMID 31646340]; hydroquinone [PMID 31256213]; lead(0) [PMID 28903495]; lead(II) chloride [PMID 18654764]; lipopolysaccharide [PMID 35811015]; nickel atom [PMID 24768652, 25583101]; paclitaxel [PMID 23956100]; panobinostat [PMID 26272509, 27188386]; paracetamol [PMID 29067470, 33387578]; perfluorooctanoic acid [PMID 35548680]; phenylmercury acetate [PMID 27188386]; picene [PMID 32251684]; progesterone [PMID 23275455]; sodium arsenite [PMID 34032870]; sotorasib [PMID 36139627]; testosterone [PMID 33359661]; trametinib [PMID 36139627]; trichostatin A [PMID 24935251, 26272509, 27188386]; valproic acid [PMID 17963808, 23179753, 24383497, 25979313, 26272509, 27188386 and 1 more]; vorinostat [PMID 26272509, 27188386].